SPBC1773.12 regulon
Schizosaccharomyces pombe, Gene Ontology annotations (PomBase)

Regulator gene: transcription factor

Targets (1):
- dal52 (SPBC1773.15), dipeptide transmembrane transporter: target of RNA polymerase II cis-regulatory region sequence-specific DNA binding, high-throughput direct assay, PMID 40015273
